Automatic matches of the figure's words to Homo sapiens gene names (unchecked): ATM, ATR, CDC25C, CDC25A, PML, BRCA1, CDK1, CDK2, BAX
Automatic matches of the figure's words to Mus musculus gene names (unchecked): Atm, Atr, Cdc25c, Cdc25a, Pml, Brca1, Cdk1, Cdk2, Bax

Caption: Chk2 is activated either by ATM (in response to DNA damage) or by ATR (in response to replication stress). The activation is initiated by Thr68 phosphorylation which leads to dimerization of Chk2. The dimerization facilitates further intermolecular trans-phosphorylations at Thr383, Thr387 and Ser516. The dimer then dissociates into monomers. Both multi-phosphorylated dimers and monomers of Chk2 are enzymatically active and able to phosphorylate several substrates. Phosphorylation of the Cdc25C and Cdc25A phosphatases by Chk2 opens a binding site for 14-3-3 proteins, sequestrates them within the complex with 14-3-3 and thereby prevents their translocation into the nucleus and dephosphorylation of inhibitory phosphorylations at Thr14 and Tyr15 on cyclin/CDK complexes, which stalls cell cycle progression at the G2 to M and G1 to S transitions, respectively (). Phosphorylation of Cdc25 phosphatases also accelerates their proteasomal degradation (). Cell arrest in G1 can also be mediated by Chk2 through phosphorylation of p53 which may lead to upregulation of the cdk2 inhibitor p21WAF1. Phosphorylation of p53 may also result in upregulation of Bax, which promotes apoptosis. Induction of apoptosis is additionally promoted by phosphorylation of PML and E2F-1, while phosphorylation of BRCA1 (mediated by both ATM and Chk2) engages the DNA repair pathway.
Paper: Impaired DNA Damage Response – an Achilles’ Heel Sensitizing Cancer to Chemotherapy and Radiotherapy. Zbigniew Darzynkiewicz, et al. Eur J Pharmacol. ;625(1-3):143-150. PMC2783472, F2
Pathway figure: Impaired DNA Damage Response – an Achilles’ Heel Sensitizing Cancer to Chemotherapy and Radiotherapy
